Pathway figure: Quantitative Phosphoproteomics Reveals Crosstalk Between Phosphorylation and O-GlcNAc in the DNA Damage Response Pathway
Paper: Quantitative Phosphoproteomics Reveals Crosstalk Between Phosphorylation and O-GlcNAc in the DNA Damage Response Pathway. Jun Zhong, et al. Proteomics. ;15(0):591-607. PMC4564869, F6
Automatic matches of the figure's words to Mus musculus gene names (unchecked): nd, Atr, Atm, tp

Caption: The phosphoproteins identified in our study were annotated in the DNA damage response pathway constructed through manual literature curation and DAVID bioinformatics resource. The legends are included in the inset. The data show that phosphoproteins involved in DNA damage response pathways are also upregulated by deletion of OGT.
